FOXO1 regulates activation and function of dendritic cells
The Role of Forkhead Box 1 (FOXO1) in the Immune System: Dendritic Cells, T Cells, B Cells, and Hematopoietic Stem Cells. Adriana Alicia Cabrera-Ortega, et al. Crit Rev Immunol. 2017;37(1):1-13. PMC6085137, FIG. 1:

FOXO1 regulates activation and function of dendritic cells. (A) PRRs such as TLRs and cytokine receptors activate FOXO1 in DCs. FOXO1 up-regulates the expression of target genes ICAM1, αvβ3, APRIL, BAFF, Ccr7, CD80, CD86, IL-6, IL12, IFN-γ, and TNF-α while decreasing IL-10. This leads to increased homing of DCs to the lymph nodes and bacteria-infected tissue. It also increases the immnune response: antigen presentation, T and B cell activation, plasma cell numbers, and inflammation. The role of FOXO3 in DCs has not been well studied. (B) Pattern recognition receptors and cytokine receptor stimulation initiates a signaling cascade to activation of FOXO1 that involves the MAPK pathway. Activated FOXO1 can bind to the promoter region of target genes and regulate transcription. AKT is a major downstream target of PI3K that functions as a negative regulator of FOXO1. Stimulation of mTOR activates AKT to reduce FOXO1 activity and prevent a hyperinflammatory response.

Candidate Homo sapiens genes, from OCR of the figure and alias matching: FOXO1, CCR7, ICAM1, CD80, CD86, RICTOR, MTOR
